EC 2.1.1.267: flavonoid 3',5'-methyltransferase

Reaction catalysed:
- S-adenosyl-L-methionine + a 3'-hydroxyflavonoid = S-adenosyl-L-homocysteine + a 3'-methoxyflavonoid
- S-adenosyl-L-methionine + a 5'-hydroxy-3'-methoxyflavonoid = S-adenosyl-L-homocysteine + a 3',5'-dimethoxyflavonoid
Comments:
- Isolated from Vitis vinifera (grape).
- Most active with delphinidin 3-glucoside but also acts on cyanidin 3-glucoside, cyanidin, myricetin, quercetin and quercetin 3-glucoside.
- The enzyme from Catharanthus roseus was most active with myricetin.
- Formerly EC 2.1.1.149.
Class: Transferases (EC 2.-.-.-) > Transferring one-carbon groups (EC 2.1.-.-) > Methyltransferases (EC 2.1.1.-)
Rhea reactions: myricetin + S-adenosyl-L-methionine = laricitrin + S-adenosyl-L-homocysteine + H(+) (RHEA:25629); laricitrin + S-adenosyl-L-methionine = syringetin + S-adenosyl-L-homocysteine + H(+) (RHEA:25633); a 3'-hydroxyflavone + S-adenosyl-L-methionine = a 3'-methoxyflavone + S-adenosyl-L-homocysteine + H(+) (RHEA:55332); a 5'-hydroxy-3'-methoxyflavone + S-adenosyl-L-methionine = a 3',5'-dimethoxyflavone + S-adenosyl-L-homocysteine + H(+) (RHEA:55336)
Cofactors recorded on its proteins: a divalent metal cation (1)
Pathways recorded on its proteins:
- Flavonoid metabolism (2)
- Pigment biosynthesis; anthocyanin biosynthesis (1)

Swiss-Prot proteins (4 in 4 organisms):
- Catharanthus roseus (Madagascar periwinkle) (Vinca rosea): Q8GSN1
- Solanum habrochaites (Wild tomato) (Lycopersicon hirsutum): MOMT1 (F2YTN4)
- Solanum lycopersicum (Tomato) (Lycopersicon esculentum): MOMT4 (A0A088MF62)
- Vitis vinifera (Grape): FAOMT (C7AE94)
